Curated chemical-gene interactions, Comparative Toxicogenomics Database
Organism: Homo sapiens

The compound results in decreased activity of protein:
- DIO1, DIO2, DIO3 (PMID 30561685)

Compound: chrysophenine (MeSH C007056)
